The Bacterial/Archaeal Nanocompartment Encapsulin Shell Protein3 (BANC-SP3) Family (TC 1.S.8)

Transporter Classification Database family. Class 1: Channels/Pores; subclass 1.S: .

The Bacterial/Archaeal Nanocompartment Encapsulin Shell Protein3 (BANC-SP3) Family Prokaryotic nanocompartments, encapsulins, are a proteinaceous organelle-like compartment in prokaryotes that compartmentalize cargo enzymes. While initial studies have begun to elucidate the structures and physiological roles of encapsulins, bioinformatic evidence suggests that a great diversity of encapsulin nanocompartments remains unexplored. Nichols et al. 2021 described a novel encapsulin in the freshwater cyanobacterium Synechococcus elongatus PCC 7942. This nanocompartment is upregulated upon sulfate starvation and encapsulates a cysteine desulfurase enzyme via an N-terminal targeting sequence. Using cryo-electron microscopy, the structure of the nanocompartment complex to 2.2 Å resolution was determined. Bochemical characterization of the complex demonstrated that the activity of the cysteine desulfurase is enhanced upon encapsulation.